Organism: Homo sapiens

Ligands in cell-cell communication lists:
- WNT1 (Proto-oncogene Wnt-1): listed by OmniPath ligrecextra
- WNT3 (Proto-oncogene Wnt-3): listed by OmniPath ligrecextra
- WNT3A (Protein Wnt-3a): listed by OmniPath ligrecextra
- WNT5A (Protein Wnt-5a): listed by OmniPath ligrecextra

Receptor: FZD8+RYK